TGFB–SMAD pathway in the basal and activated states
Contextual Determinants of TGF-β Action in Development, Immunity and Cancer. Charles J. David, et al. Nat Rev Mol Cell Biol. ;19(7):419-435. PMC7457231, F1

a. In the basal state, TGF-β family ligands are either absent or present as latent factors, sequestered by binding components of the extracellular matrix (ECM) or the membrane of other cells []. Allosteric inhibitors may enforce the inactive state of the receptors, all of which are transmembrane serine/threonine protein kinases []. SMAD proteins that serve as receptor substrates (R-SMADs), and their shared partner SMAD4, continuously transit between cytoplasm and nucleus by direct interaction with nuclear pore components []. SMAD partners including lineage-determining transcription factors (LDTF), other signal-driven transcription factors (SDTF), and the histone binding protein TRIM33, may already be pre-bound to the genome. Numbers in circles refer to these and other pathway regulators, as detailed in .b. In the activated state, ligand from cells in the microenvironment or released from latent complexes allosterically by integrins or enzymatically by proteases [], binds to pairs of type I and type II receptors. Ligands can access the receptors directly or, in the case of TGF-β, Nodal and BMP9/10, with assistance of accessory co-receptors []. Ligand traps [] and antagonistic ligands [] block access to the receptors. In the ligand-induced receptor complex, the type II receptor subunits primarily phosphorylate and activate the type I receptors, which phosphorylate R-SMADs, with the assistance of adaptor proteins []. Receptor-phosphorylated R-SMADs form heterotrimers with SMAD4. Pseudo-receptors [], inhibitory SMADs [], and SKI proteins [] inhibit the formation of receptor and SMAD complexes and provide negative feedback in the pathway. Inhibitory SMADs recruit ubiquitin ligases that target the receptor [], which are opposed by deubiquitylases []. In the nucleus, activated SMAD complexes bind to hundreds of genomic loci as dictated by context-defining LDTFs and SDTFs []. SMADs contact DNA using a highly conserved β-hairpin structure located in the N-terminal domain (or MH1) domain. The SMAD C-terminal domain (or MH2 domain) binds not only LDTFs and SDTFs but also chromatin binding proteins [], co-activators and co-repressors [,]. The nuclear kinases CDK8/9 phosphorylate the SMAD interdomain linker region [] for recruitment of additional cofactors []. Subsequent phosphorylation by GSK3 targets SMADs for ubiquitin- and proteasome-dependent degradation [,]. Alternatively, SMADs are dephosphorylated [, ] and dissociated from DNA [] for recycling.The signaling steps summarized here are reviewed in detail elsewhere,,,,,,.

Text mining of the figure suggests these Homo sapiens genes: SMAD4, CDK8, CDK9
